Reaction: H2O + Chitin <-> N-Acetyl-D-glucosamine + Chitin (SABIO-RK)

Gallus gallus: chitinase (EC 3.2.1.14), LYZ (P00698). Source: Isolation, characterization, kinetics, and enzymatic and nonenzymatic microbicidal activities of a novel c-type lysozyme from plasma of Schistocerca gregaria (Orthoptera: Acrididae) (PMID 25972507).
  H2O + Chitin => N-Acetyl-D-glucosamine + Chitin; tissue egg white; rate law Michaelis-Menten; pH 6, 37 °C; Km(Chitin) 1.36 mg/ml
Schistocerca gregaria: chitinase (EC 3.2.1.14), H2EQQ0. Source: Isolation, characterization, kinetics, and enzymatic and nonenzymatic microbicidal activities of a novel c-type lysozyme from plasma of Schistocerca gregaria (Orthoptera: Acrididae) (PMID 25972507).
  Chitin + H2O => Chitin + N-Acetyl-D-glucosamine; tissue plasma; rate law Michaelis-Menten; pH 6, 37 °C; Km(Chitin) 0.93 mg/ml
Trichoderma harzianum: chitinase (EC 3.2.1.14), Chit37 (B2VQD9). Source: Isolation and characterization of three chitinases from Trichoderma harzianum (PMID 1606968).
  Chitin + H2O => Chitin + N-Acetyl-D-glucosamine; tissue culture filtrate; rate law Michaelis-Menten; pH 6, 37 °C; Km(Chitin) 0.5 mg/ml, Vmax 8.667e-05 mol s^-1 g^-1, concentration(Chitin) 0.2 to 6.5 mg/ml
Trichoderma harzianum: chitinase (EC 3.2.1.14), chit42 (P48827). Source: Isolation and characterization of three chitinases from Trichoderma harzianum (PMID 1606968).
  H2O + Chitin => Chitin + N-Acetyl-D-glucosamine; tissue culture filtrate; rate law Michaelis-Menten; pH 6, 37 °C; concentration(Chitin) 0.2 to 6.5 mg/ml, Km(Chitin) 1 mg/ml, Vmax 0.0002717 mol s^-1 g^-1
Trichoderma harzianum: chitinase (EC 3.2.1.14), chit33 (Q12713). Source: Isolation and characterization of three chitinases from Trichoderma harzianum (PMID 1606968).
  Chitin + H2O => Chitin + N-Acetyl-D-glucosamine; tissue culture filtrate; rate law Michaelis-Menten; pH 6, 37 °C; Km(Chitin) 0.3 mg/ml, concentration(Chitin) 0.2 to 6.5 mg/ml, Vmax 6e-05 mol s^-1 g^-1